MNXR145343: L amino acid ligase Thr Thr

Reaction: 2 L-threonine (MNXM142) + ATP (MNXM3) = ADP (MNXM40333) + Thr Thr (MNXM732646) + phosphate (MNXM9)
Not balanced or not checked.
Compounds:
- L-threonine (MNXM142; chebi:57926), C4H9NO3, charge 0, SMILES C[C@@H](O)[C@H]([NH3+])C(=O)[O-]
- ATP (MNXM3; chebi:30616), C10H12N5O13P3, charge -4, SMILES NC1=NC=NC2=C1N=CN2[C@@H]1O[C@H](COP(=O)([O-])OP(=O)([O-])OP(=O)([O-])[O-])[C@@H](O)[C@H]1O
- ADP (MNXM40333; chebi:456216), C10H12N5O10P2, charge -3, SMILES NC1=NC=NC2=C1N=CN2[C@@H]1O[C@H](COP(=O)([O-])OP(=O)([O-])[O-])[C@@H](O)[C@H]1O
- Thr Thr (MNXM732646; biggM:thr_L_thr__L)
- phosphate (MNXM9; chebi:43474), HO4P, charge -2, SMILES [H]OP(=O)([O-])[O-]

The same reaction in each source database:
- BiGG LAAL10 (L amino acid ligase Thr Thr): ADP C10H12N5O10P2 + H+ + Phosphate + Thr Thr C8H16N2O5 = ATP C10H12N5O13P3 + 2 L-Threonine
